Organism: Homo sapiens
Source: UbiBrowser, known E3 ligase substrates

Substrates (2):
- CPT1A (carnitine palmitoyltransferase 1A): PMID 40776473
- TNFRSF1B (TNF receptor superfamily member 1B): PMID 15899873

E3 family: SOCS_VHL_BC-box
E3 ubiquitin ligase: ASB3 (ankyrin repeat and SOCS box containing 3)
